2-Polyprenyl-6-methoxyphenol + Oxygen <=> 2-Methoxy-6-all-trans-polyprenyl-1,4-benzoquinol + H2O
KEGG reaction R12658

## Equation
2-Polyprenyl-6-methoxyphenol + Oxygen <=> 2-Methoxy-6-all-trans-polyprenyl-1,4-benzoquinol + H2O

## Compounds
* H2O (C00001, H2O)
* Oxygen (C00007, O2)
* 2-Polyprenyl-6-methoxyphenol (C17552, C12H16O2(C5H8)n)
* 2-Methoxy-6-all-trans-polyprenyl-1,4-benzoquinol (C19858, C12H16O3(C5H8)n)

## Substrate-product pairs
* 2-Polyprenyl-6-methoxyphenol / 2-Methoxy-6-all-trans-polyprenyl-1,4-benzoquinol (RC00490)

## Pathways
* Ubiquinone and other terpenoid-quinone biosynthesis (map00130)
* Metabolic pathways (map01100)
* Biosynthesis of secondary metabolites (map01110)
* Biosynthesis of cofactors (map01240)

## Modules
* Ubiquinone biosynthesis, prokaryotes, chorismate (+ polyprenyl-PP) => ubiquinol (M00117)

## Enzymes
* (EC 1.14.13.-)

## Orthologs
* 2-octaprenyl-6-methoxyphenol hydroxylase (ubiH, K03185): E. coli ubiH

## Comment
* general reaction
